MNXR165285: reaction in the MetaNetX namespace

Reaction: 2-oxoglutarate (MNXM1368744) + (22R)-22,26-dihydroxycholesterol (MNXM481829) + O2 (MNXM735438) = CO2 (MNXM13) + succinate (MNXM25) + 16alpha,22,26-trihydroxycholesterol (MNXM819457)
Mass and charge balanced.
EC numbers: 1.14.11

The same reaction in each source database:
- MetaCyc RXN18C3-236: (22R)-22,26-dihydroxycholesterol + 2-oxoglutarate + dioxygen => 16alpha,22,26-trihydroxycholesterol + succinate + CO2
